Target: KRT1
Organism: Homo sapiens
Identifier: P04264
Protein name: Keratin, type II cytoskeletal 1

Regulation collected from pathway and interaction resources:
1. E2F1 (Transcription factor E2F1) activates KRT1 [SPIKE; PMID 17001603, 19541929]
2. C1QBP (Complement component 1 Q subcomponent-binding protein, mitochondrial) activates KRT1 [SIGNOR; PMID 14691569]
3. PLAUR (Urokinase plasminogen activator surface receptor) activates KRT1 [SIGNOR; PMID 14691569]
4. PRKCE (Protein kinase C epsilon type) acts on KRT1 [HPRD, PhosphoPoint; PMID 11897493]
5. Signalling regulators without a cited paper, each activates KRT1: CTNNB1, IFNG, LEF1 [Wang]
6. CTNNB1 (Catenin beta-1) induces transcription of KRT1 [TFactS; PMID 12200448]
7. MED1 (Mediator of RNA polymerase II transcription subunit 1) induces transcription of KRT1 [GOA; PMID 17082781]
8. NCOA3 (Nuclear receptor coactivator 3) induces transcription of KRT1 [GOA; PMID 17082781]
9. PAX6 (Paired box protein Pax-6) represses transcription of KRT1 [Pavlidis2021; PMID 27818314]
10. VDR (Vitamin D3 receptor) induces transcription of KRT1 [GOA; PMID 17082781]
11. hsa-let-7b-5p targets the mRNA of KRT1 [miRecords; PMID 19998415]
12. hsa-miR-125b targets the mRNA of KRT1 [miRecords; PMID 19998415]
13. hsa-miR-138-5p targets the mRNA of KRT1 [miRecords; PMID 19998415]
14. hsa-miR-495-3p targets the mRNA of KRT1 [miRTarBase; PMID 33675276]
15. hsa-miR-615-5p targets the mRNA of KRT1 [miRecords; PMID 19998415]
16. Binding partners, no direction known: CDH1 [Lit-BM-17, SPIKE; PMID 16212417, 17145710]; DSP [HPRD, Lit-BM-17; PMID 9261168]; GOLGA2 [HINT, IntAct; PMID 25910212, 32296183]; KRT10 [HINT, IntAct; PMID 27595935, 31036554, 32226330]; KRT15 [HINT, HuRI, IntAct; PMID 25910212, 32296183]; KRT33B [HINT, HuRI, IntAct; PMID 25910212, 32296183]; NUP62 [HINT, HuRI, IntAct; PMID 25910212, 32296183]; TJP1 [DOMINO, SPIKE; PMID 16944923]; YWHAQ [DOMINO, HPRD, SPIKE; PMID 15324660]

Intercellular roles and location: ecm, extracellular, intracellular, plasma membrane